D-arabinitol:NADP+ oxidoreductase
KEGG reaction R07143

## Equation
D-Arabitol + NADP+ <=> D-Xylulose + NADPH + H+

## Compounds
NADPH (C00005, C21H30N7O17P3)
NADP+ (C00006, C21H29N7O17P3)
H+ (C00080, H)
D-Xylulose (C00310, C5H10O5)
D-Arabitol (C01904, C5H12O5)

## Substrate-product pairs
NADPH / NADP+ (RC00001)
D-Xylulose / D-Arabitol (RC00102)

## Pathways
Pentose and glucuronate interconversions (map00040)
Metabolic pathways (map01100)

## Enzymes
D-arabinitol dehydrogenase (NADP+) (EC 1.1.1.287)

## Orthologs
D-arabinitol dehydrogenase (NADP+) (ARD1, K17818)

## Cross-references
RHEA: 21279
